# PDR1 regulon

Organism: Saccharomyces cerevisiae S288C
Source: Gene Ontology annotations (SGD)

Activated targets (3):
- PDR5 (S000005679), ATP-binding cassette multidrug transporter PDR5: target of positive regulation of transcription by RNA polymerase II, mutant phenotype, during or as part of cellular response to xenobiotic stimulus, PMID 8798494
- PDR15 (S000002814), ATP-binding cassette multidrug transporter PDR15: target of positive regulation of transcription by RNA polymerase II, mutant phenotype, during or as part of cellular response to xenobiotic stimulus, PMID 9428726
- PDR10 (S000005855), ATP-binding cassette multidrug transporter PDR10: target of positive regulation of transcription by RNA polymerase II, mutant phenotype, during or as part of cellular response to xenobiotic stimulus, PMID 9428726

Regulator gene: S000002981, drug-responsive transcription factor PDR1
